MNXR192032: alcohol dehydrogenase

Reaction: NADH + H(+) + 5alpha-pregnane-3,20-dione = 3beta-hydroxy-5alpha-pregnane-20-one + NAD(+)
Mass and charge balanced.
EC numbers: 1.1.1.1 (alcohol dehydrogenase)

The same reaction in each source database:
- Rhea 41988: 3beta-hydroxy-5alpha-pregnane-20-one + NAD(+) = 5alpha-pregnane-3,20-dione + NADH + H(+)
- SABIO-RK 10143: NAD+ + 3beta-Hydroxy-5alpha-pregnane-20-one = NADH + H+ + 5alpha-Pregnane-3,20-dione
- ModelSEED rxn43181: NAD + 3beta-Hydroxy-5alpha-pregnane-20-one = NADH + H+ + 5alpha-Pregnane-3,20-dione
